Organism: Homo sapiens
Source: PhosphoSitePlus regulatory sites

Modified sites with a known effect (3):
- K52 sumoylation: GFRDFLLkPELLRAI | function: molecular association, regulation | other binding: RNA (disrupted) | PMID 32393512
- K154 sumoylation: FFGGLSIkKDEEVLK | domain DEAD | function: molecular association, regulation | other binding: RNA (disrupted) | PMID 32393512
- K155 sumoylation: FGGLSIKkDEEVLKK | domain DEAD | function: molecular association, regulation | other binding: RNA (disrupted) | PMID 32393512

Protein: DDX39A (DExD-box helicase 39A)
Protein type: EC 3.6.4.13; Helicase; RNA splicing; RNA-binding
UniProt: O00148
